Type: protein
Organism: Homo sapiens

Curated causal relations that act on it:
1. CDX2 (Homeobox protein CDX-2) increases the expression of [this protein] by transcriptional regulation (indirect).
  Evidence (PMID 22547830; Homo sapiens, HT-29 cell, DLD-1 cell): We provide evidence that ST3GAL1/3/4 and FUT3 are transcriptionally up-regulated by c-Myc with probable involvement of Ser62 phosphorylation, and that [this protein] is transcriptionally down-regulated through the attenuation of CDX2.

Regulated entity: FUT2
Identifier: Q10981
Protein name: Galactoside alpha-(1,2)-fucosyltransferase 2